Reaction: NADH + octadecanoate = cis-9-octadecenal + NAD(+) + H2O
Not balanced or not checked.
Compounds:
- NADH (MNXM10; chebi:57945), C21H27N7O14P2, charge -2, SMILES NC(=O)C1=CN([C@@H]2O[C@H](COP(=O)([O-])OP(=O)([O-])OC[C@H]3O[C@@H](N4C=NC5=C4N=CN=C5N)[C@H](O)[C@@H]3O)[C@@H](O)[C@H]2O)C=CC1
- octadecanoate (MNXM236; chebi:25629), C18H35O2, charge -1, SMILES CCCCCCCCCCCCCCCCCC(=O)[O-]
- cis-9-octadecenal (MNXM737572; metacycM:CPD-12667), C18H34O, charge 0, SMILES CCCCCCCC/C=C\CCCCCCCC=O
- NAD(+) (MNXM8; chebi:57540), C21H26N7O14P2, charge -1, SMILES NC(=O)C1=CC=C[N+]([C@@H]2O[C@H](COP(=O)([O-])OP(=O)([O-])OC[C@H]3O[C@@H](N4C=NC5=C4N=CN=C5N)[C@H](O)[C@@H]3O)[C@@H](O)[C@H]2O)=C1
- H2O (WATER; mnx:WATER), H2O, charge 0, SMILES [H]O[H]

The same reaction in each source database:
- ModelSEED: H2O + NAD + 9-octadecenal = NADH + ocdca

Names: aldehyde dehydrogenase [NAD(P)+]; ALDEHYDE-DEHYDROGENASE-NADORNOP+-RXN.c.metaexp.CPD-12667_NAD_NADH_STEARIC_ACID; ALDH; aldehyde:NAD(P)+ oxidoreductase; aldehyde dehydrogenase [NAD(P)(+)]
EC numbers: 1.2.1.5 (aldehyde dehydrogenase [NAD(P)(+)])
Source identifiers: ModelSEED rxn36475
MetaNetX MNXR181792
